Organism: Homo sapiens
Category: Metabolic

Proteins
Cytochrome P450 3A4 (CYP3A4, P08684)

Compounds and other labels in the diagram
Liver; Tolnaftate

Description
Metabolites of Tolnaftate are predicted with biotransformer.

References
PMID 35536252, PMID 11181494, PMID 3460094, PMID 3267210

Pathway: Tolnaftate Predicted Metabolism Pathway (SMP0174733, PW176411)